Kcnk2 (MGI:MGI:109366)
Organism: Mus musculus
Type: Gene Ontology causal activity model

Annotated activities:
- Kcnk2 acts causally upstream of or within stabilization of membrane potential [PMID 11560940]
- Kcnk2 acts causally upstream of or within regulation of membrane potential [PMID 22354168]
- Kcnk2 acts causally upstream of or within potassium ion transport [PMID 11560940]
- Kcnk2 acts causally upstream of or within G protein-coupled receptor signaling pathway [PMID 11560940]
- Kcnk2 has protein binding; input Popdc1 [PMID 22354168]
- Kcnk2 has voltage-gated potassium channel activity [PMID 11560940]
Other statements:
- Kcnk2 (located in plasma membrane) [PMID 22354168]
- Kcnk2 (part of voltage-gated potassium channel complex) [PMID 11560940]